Organism: Homo sapiens

Regulation collected from pathway and interaction resources:
- GATA2 (Endothelial transcription factor GATA-2) induces transcription of [this gene product] [ORegAnno, DoRothEA confidence D; PMID 22951020]
- SPDEF (SAM pointed domain-containing Ets transcription factor) induces transcription of [this gene product] [TRRUST, DoRothEA confidence D; PMID 19786015]

Intercellular roles and location: ecm, extracellular, intracellular, secreted, secreted peptidase inhibitor

Target: SPINK4
Identifier: O60575
Protein name: Serine protease inhibitor Kazal-type 4